2-deoxy-D-ribose 1-phosphate degradation in Bacillus mycoides (strain KBAB4) (Bacillus weihenstephanensis)

Class: Carbohydrate degradation

Sub-pathway: D-glyceraldehyde 3-phosphate and acetaldehyde from 2-deoxy-alpha-D-ribose 1-phosphate
Step 1 of 2: Phosphopentomutase, gene deoB (BcerKBAB4_3918), UniProt A9VFJ2, EC 5.4.2.7
  2-deoxy-alpha-D-ribose 1-phosphate = 2-deoxy-D-ribose 5-phosphate [RHEA:27658]
  alpha-D-ribose 1-phosphate = D-ribose 5-phosphate [RHEA:18793]
  Cofactors: Mn(2+)
  Location: Cytoplasm
  Function: Isomerase that catalyzes the conversion of deoxy-ribose 1-phosphate (dRib-1-P) and ribose 1-phosphate (Rib-1-P) to deoxy-ribose 5-phosphate (dRib-5-P) and ribose 5-phosphate (Rib-5-P), respectively.
  Evidence for the pathway: by sequence model
Step 2 of 2: Deoxyribose-phosphate aldolase, gene deoC (BcerKBAB4_1752), UniProt A9VQK2, EC 4.1.2.4
  2-deoxy-D-ribose 5-phosphate = D-glyceraldehyde 3-phosphate + acetaldehyde [RHEA:12821]
  Location: Cytoplasm
  Function: Catalyzes a reversible aldol reaction between acetaldehyde and D-glyceraldehyde 3-phosphate to generate 2-deoxy-D-ribose 5-phosphate.
  Evidence for the pathway: by sequence model
